# thiosulfate reductase / polysulfide reductase chain A
KEGG ortholog K08352
Symbol: phsA, psrA
EC: 1.8.5.5

[Reactions catalysed]
* Thiosulfate + Menaquinol <=> Sulfite + Hydrogen sulfide + Menaquinone (R10149)

[Pathways]
* Sulfur metabolism (map00920)
* Metabolic pathways (map01100)
* Microbial metabolism in diverse environments (map01120)

[Functional classification]
* KEGG Orthology (KO) > Brite Hierarchies > Protein families: signaling and cellular processes > Transporters
* Enzymes > 1. Oxidoreductases > 1.8  Acting on a sulfur group of donors > 1.8.5  With a quinone or similar compound as acceptor > 1.8.5.5  thiosulfate reductase (quinone)
* Transporters > Other transporters > Transmembrane electron carriers

[Cross-references]
* COG: COG0243
* TC: 5.A.3.5

[References]
* Hinsley AP and Berks BC. Specificity of respiratory pathways involved in the reduction of sulfur compounds by Salmonella enterica. Microbiology 148:3631-8 (2002) doi:10.1099/00221287-148-11-3631
* Krafft T et al. The function of Wolinella succinogenes psr genes in electron transport with polysulphide as the terminal electron acceptor. Eur J Biochem 230:601-6 (1995) PMID:7607234
* Heinzinger NK et al. Sequence analysis of the phs operon in Salmonella typhimurium and the contribution of thiosulfate reduction to anaerobic energy metabolism. J Bacteriol 177:2813-20 (1995) PMID:7751291
